RHEA:47824: octadecanoyl-[ACP] + malonyl-[ACP] + H(+) = 3-oxoeicosanoyl-[ACP] + holo-[ACP] + CO2

Participants:
- octadecanoyl-[ACP]: GENERIC:9656; reactive part O-(S-octadecanoylpantetheine-4'-phosphoryl)-L-serine residue (CHEBI:78495)
- malonyl-[ACP]: GENERIC:9623; reactive part O-(S-malonylpantetheine-4'-phosphoryl)-L-serine residue (CHEBI:78449)
- H(+) [hydron]: CHEBI:15378; formula H, charge 1; SMILES [H+]
- 3-oxoeicosanoyl-[ACP]: GENERIC:10620; reactive part O-(S-3-oxoeicosanoylpantetheine-4'-phosphoryl)-L-serine residue (CHEBI:83440)
- holo-[ACP]: GENERIC:9685; reactive part O-(pantetheine-4'-phosphoryl)-L-serine residue (CHEBI:64479)
- CO2 [carbon dioxide]: CHEBI:16526; formula CO2, charge 0; SMILES O=C=O
Reaction SMILES (left to right): *N[C@@H](COP(=O)([O-])OCC(C)(C)[C@@H](O)C(=O)NCCC(=O)NCCSC(=O)CCCCCCCCCCCCCCCCC)C(*)=O.*N[C@@H](COP(=O)([O-])OCC(C)(C)[C@@H](O)C(=O)NCCC(=O)NCCSC(=O)CC(=O)[O-])C(*)=O.[H+]>>*N[C@@H](COP(=O)([O-])OCC(C)(C)[C@@H](O)C(=O)NCCC(=O)NCCSC(=O)CC(=O)CCCCCCCCCCCCCCCCC)C(*)=O.*N[C@@H](COP(=O)([O-])OCC(C)(C)[C@@H](O)C(=O)NCCC(=O)NCCS)C(*)=O.O=C=O
Status: approved, chemically balanced.
Gene Ontology function: GO:0004315 3-oxoacyl-[acyl-carrier-protein] synthase activity
Specific form of: a fatty acyl-[ACP] + malonyl-[ACP] + H(+) = a 3-oxoacyl-[ACP] + holo-[ACP] + CO2 (RHEA:22836)

Literature: PMID:7567999, PMID:12023885, PMID:8962082, PMID:16873379
